Glycine and Serine Metabolism in Komagataella pastoris
Subsystem of Torres2019 - Contextualized P. pastoris GSMM under glucose growth and various oxygenation levels (BioModels MODEL1910040001), a genome-scale metabolic model of Komagataella pastoris. It holds 25 reactions and 20 genes.

1. Aminoacetone:oxygen oxidoreductase(deaminating)(flavin-containing) (AACTOOR), EC 1.4.3.4
   H2O + Oxygen + Aminoacetone -> Ammonium + H2O2 + Methylglyoxal  (cytosol)

2. glycine C-acetyltransferase (GLYAT), EC 2.3.1.29
   CoA + L-2-Amino-3-oxobutanoate -> Acetyl-CoA + Glycine  (cytosol)

3. glycine:oxygen oxidoreductase (deaminating); (GLYO), EC 1.4.3.3
   H2O + Oxygen + Glycine -> Ammonium + H2O2 + Glyoxylate  (cytosol)
   Genes: COBRAProtein400 Closed in the default model.

4. Alanine glyoxylate aminotransferase (irreversible) (AGTi), EC 2.6.1.44
   L-Alanine + Glyoxylate -> Pyruvate + Glycine  (cytosol)
   Genes: COBRAProtein991

5. glycine hydroxymethyltransferase, reversible (GHMT2r), EC 2.1.2.1
   L-Serine + Tetrahydrofolate <-> H2O + Glycine + 5,10-Methylenetetrahydrofolate  (cytosol)
   Genes: COBRAProtein783

6. 2-Oxobutanoate dehydrogenase, cytosolic (OBDHc), EC 1.2.7.2
   NAD+ + CoA + 2-Oxobutanoate -> CO2 + NADH + Propanoyl-CoA  (mitochondria)

7. primary-amine oxidase (PAOX), EC 1.4.3.21
   H2O + Oxygen + Cadaverine -> Ammonium + H2O2 + 5-Aminopentanal  (cytosol)
   Genes: COBRAProtein422 or COBRAProtein423 or COBRAProtein421

8. glycine hydroxymethyltransferase, reversible, mitochondrial (GHMT2rm), EC 2.1.2.1
   Tetrahydrofolate + L-Serine <-> H2O + Glycine + 5,10-Methylenetetrahydrofolate  (mitochondria)
   Genes: COBRAProtein784

9. glycine-cleavage complex (lipoamide), mitochondrial (GCC2am), EC 1.4.4.2
   H+ + Glycine + Lipoamide -> CO2 + S-aminomethyldihydrolipoamide  (mitochondria)
   Genes: COBRAProtein191 or COBRAProtein127 or COBRAProtein192 or COBRAProtein190

10. glycine-cleavage system (lipoamide) irreversible, mitochondrial (GCC2bim), EC 2.1.2.10
   Tetrahydrofolate + S-aminomethyldihydrolipoamide -> 5,10-Methylenetetrahydrofolate + Ammonium + Dihydrolipoamide  (mitochondria)
   Genes: COBRAProtein191 or COBRAProtein127 or COBRAProtein192 or COBRAProtein190

11. glycine-cleavage complex (lipoamide), mitochondrial (GCC2cm), EC 1.8.1.4
   NAD+ + Dihydrolipoamide -> H+ + NADH + Lipoamide  (mitochondria)
   Genes: COBRAProtein191 or COBRAProtein127 or COBRAProtein192 or COBRAProtein190

12. glycine cleavage system, mitochondrial (GLYCLm), EC 2.1.2.10
   NAD+ + Glycine + Tetrahydrofolate -> CO2 + NADH + 5,10-Methylenetetrahydrofolate + Ammonium  (mitochondria)
   Genes: COBRAProtein191 or COBRAProtein127 or COBRAProtein192 or COBRAProtein190

13. glycine-cleavage complex (lipoylprotein), mitochondrial (GCCam), EC 1.4.4.2
   H+ + Glycine + Lipoylprotein -> CO2 + S-Aminomethyldihydrolipoylprotein  (mitochondria)
   Genes: COBRAProtein191 or COBRAProtein127 or COBRAProtein192 or COBRAProtein190

14. glycine-cleavage complex (lipoylprotein) irreversible, mitochondrial (GCCbim), EC 2.1.2.10
   Tetrahydrofolate + S-Aminomethyldihydrolipoylprotein -> 5,10-Methylenetetrahydrofolate + Ammonium + Dihydrolipoylprotein  (mitochondria)
   Genes: COBRAProtein191 or COBRAProtein127 or COBRAProtein192 or COBRAProtein190

15. glycine-cleavage complex (lipoylprotein), mitochondrial (GCCcm), EC 1.8.1.4
   NAD+ + Dihydrolipoylprotein -> H+ + NADH + Lipoylprotein  (mitochondria)
   Genes: COBRAProtein191 or COBRAProtein127 or COBRAProtein192 or COBRAProtein190

16. homoserine dehydrogenase (NADH), irreversible (HSDxi), EC 1.1.1.3
   H+ + NADH + L-Aspartate 4-semialdehyde -> NAD+ + L-Homoserine  (cytosol)
   Genes: COBRAProtein822

17. homoserine kinase (HSK), EC 2.7.1.39
   ATP + L-Homoserine -> H+ + ADP + O-Phospho-L-homoserine  (cytosol)
   Genes: COBRAProtein824

18. homoserine dehydrogenase (NADP), irreversible (HSDyi), EC 1.1.1.3
   H+ + NADPH + L-Aspartate 4-semialdehyde -> NADP + L-Homoserine  (cytosol)
   Genes: COBRAProtein822

19. phosphoglycerate dehydrogenase (PGCD), EC 1.1.1.95
   NAD+ + 3-Phospho-D-glycerate -> H+ + NADH + 3-Phosphohydroxypyruvate  (cytosol)
   Genes: COBRAProtein874

20. phosphoserine transaminase (PSERT), EC 2.6.1.52
   L-Glutamate + 3-Phosphohydroxypyruvate -> 2-Oxoglutarate + O-Phospho-L-serine  (cytosol)
   Genes: COBRAProtein241

21. phosphoserine phosphatase (L-serine) (PSP_L), EC 3.1.3.3
   H2O + O-Phospho-L-serine -> Phosphate + L-Serine  (cytosol)
   Genes: COBRAProtein915

22. L-serine dehydrogenase (LSERDHr), EC 1.1.1.276
   NADP + L-Serine <-> H+ + NADPH + 2-Aminomalonate semialdehyde  (cytosol)
   Genes: COBRAProtein146

23. L-serine dehydrogenase, spontaneous (LSERDHr2), EC 1.1.1.276
   H+ + 2-Aminomalonate semialdehyde -> CO2 + Aminoacetaldehyde  (cytosol)

24. cystathionine beta-synthase (CYSTS), EC 4.2.1.22
   L-Homocysteine + L-Serine -> H2O + L-Cystathionine  (cytosol)
   Genes: COBRAProtein505

25. L-serine deaminase (SERD_L), EC 4.3.1.17
   L-Serine -> Ammonium + Pyruvate  (cytosol)
   Genes: COBRAProtein264 or COBRAProtein929